Sorbs3 (MGI:MGI:700013)
Organism: Mus musculus
Type: Gene Ontology causal activity model

Annotated activities:
- Sorbs3 acts causally upstream of or within negative regulation of transcription by RNA polymerase II (input Cyp26a1) [PMID 15734736]
- Sorbs3 acts causally upstream of or within negative regulation of transcription by RNA polymerase II (input Hoxb1) [PMID 15734736]
- Sorbs3 acts causally upstream of or within positive regulation of MAPK cascade [PMID 15836771]
- Sorbs3 acts causally upstream of or within negative regulation of transcription by RNA polymerase II (input Crabp2) [PMID 15734736]
- Sorbs3 acts causally upstream of or within negative regulation of transcription by RNA polymerase II (input Hoxa1) [PMID 15734736]
- Sorbs3 acts causally upstream of or within negative regulation of transcription by RNA polymerase II (input Rarg) [PMID 15734736]
- Sorbs3 acts causally upstream of or within negative regulation of transcription by RNA polymerase II (input MGI:107920) [PMID 15734736]
- Sorbs3 acts causally upstream of or within cell-substrate adhesion [PMID 9885244]
- Sorbs3 acts causally upstream of or within negative regulation of transcription by RNA polymerase II [PMID 15734736]
- Sorbs3 has protein binding; input Raf1 [PMID 15836771]
- Sorbs3 has transcription factor binding [PMID 15734736]
Other statements:
- Sorbs3 (located in cytoplasm (part of Sertoli cell; part of gonad)) [PMID 15836771]
- Sorbs3 (located in cytoplasm (part of stomach pyloric region muscularis)) [PMID 15836771]
- Sorbs3 (located in cytoplasm) [PMID 15734736]
- Sorbs3 (located in focal adhesion) [PMID 9885244]
- Sorbs3 (located in nucleus) [PMID 15734736]